Protoporphyrin-IX biosynthesis in Bacillus cereus (strain AH820)

Class: Porphyrin-containing compound metabolism

Sub-pathway: 5-aminolevulinate from L-glutamyl-tRNA(Glu)
Step 1 of 2: Glutamyl-tRNA reductase, gene hemA (BCAH820_4553), UniProt B7JQ59, EC 1.2.1.70
  (S)-4-amino-5-oxopentanoate + tRNA(Glu) + NADP(+) = L-glutamyl-tRNA(Glu) + NADPH + H(+) [RHEA:12344]
  Evidence for the pathway: by sequence model
Step 2 of 2: Glutamate-1-semialdehyde 2,1-aminomutase 1, gene hemL1 (BCAH820_0514), UniProt B7JNG6, EC 5.4.3.8
  (S)-4-amino-5-oxopentanoate = 5-aminolevulinate [RHEA:14265]
  Cofactors: pyridoxal 5'-phosphate
  Location: Cytoplasm
  Evidence for the pathway: by sequence model
Step 2 of 2: Glutamate-1-semialdehyde 2,1-aminomutase 2, gene hemL2 (BCAH820_4548), UniProt B7JQ54, EC 5.4.3.8
  (S)-4-amino-5-oxopentanoate = 5-aminolevulinate [RHEA:14265]
  Cofactors: pyridoxal 5'-phosphate
  Location: Cytoplasm
  Evidence for the pathway: by sequence model

Sub-pathway: coproporphyrinogen-III from 5-aminolevulinate
Step 2 of 4: Porphobilinogen deaminase, gene hemC (BCAH820_4551), UniProt B7JQ57, EC 2.5.1.61
  4 porphobilinogen + H2O = hydroxymethylbilane + 4 NH4(+) [RHEA:13185]
  Cofactors: dipyrromethane
  Evidence for the pathway: by sequence model
Step 4 of 4: Uroporphyrinogen decarboxylase, gene hemE (BCAH820_1152), UniProt B7JDM6, EC 4.1.1.37
  uroporphyrinogen III + 4 H(+) = coproporphyrinogen III + 4 CO2 [RHEA:19865]
  Location: Cytoplasm
  Function: Catalyzes the decarboxylation of four acetate groups of uroporphyrinogen-III to yield coproporphyrinogen-III.
  Evidence for the pathway: by sequence model
